MNXR181009: phenylacetyl-CoA dehydrogenase

Reaction: 2 ubiquinol-9 + phenylglyoxylyl-CoA = phenylacetyl-CoA + 2 ubiquinone-9 + H2O
Mass and charge balanced.
Compounds:
- ubiquinol-9 (MNXM1094084; chebi:84424), C54H84O4, charge 0, SMILES COC1=C(O)C(C)=C(C/C=C(\C)CC/C=C(\C)CC/C=C(\C)CC/C=C(\C)CC/C=C(\C)CC/C=C(\C)CC/C=C(\C)CC/C=C(\C)CCC=C(C)C)C(O)=C1OC
- phenylglyoxylyl-CoA (MNXM2272; chebi:58811), C29H36N7O18P3S, charge -4, SMILES CC(C)(COP(=O)([O-])OP(=O)([O-])OC[C@H]1O[C@@H](N2C=NC3=C2N=CN=C3N)[C@H](O)[C@@H]1OP(=O)([O-])[O-])[C@@H](O)C(=O)NCCC(=O)NCCSC(=O)C(=O)C1=CC=CC=C1
- phenylacetyl-CoA (MNXM1104563; chebi:57390), C29H38N7O17P3S, charge -4, SMILES CC(C)(COP(=O)([O-])OP(=O)([O-])OC[C@H]1O[C@@H](N2C=NC3=C2N=CN=C3N)[C@H](O)[C@@H]1OP(=O)([O-])[O-])[C@@H](O)C(=O)NCCC(=O)NCCSC(=O)CC1=CC=CC=C1
- ubiquinone-9 (MNXM1363635; chebi:18160), C54H82O4, charge 0, SMILES COC1=C(OC)C(=O)C(C/C=C(\C)CC/C=C(\C)CC/C=C(\C)CC/C=C(\C)CC/C=C(\C)CC/C=C(\C)CC/C=C(\C)CC/C=C(\C)CCC=C(C)C)=C(C)C1=O
- H2O (WATER; mnx:WATER), H2O, charge 0, SMILES [H]O[H]
EC numbers: 1.17.5.1 (phenylacetyl-CoA dehydrogenase)

The same reaction in each source database:
- ModelSEED rxn35640 (phenylacetyl-CoA dehydrogenase; 1.17.5.1-RXN.c.metaexp.CPD-9957_UBIQUINONE-9; phenylacetyl-CoA:acceptor oxidoreductase; phenylacetyl-CoA:quinone oxidoreductase): H2O + Phenylacetyl-CoA + 2 Ubiquinone-9 = Phenylglyoxylyl-CoA + 2 ubiquinol(9)
